# HNRNPD(p45)-ZFP36L2 complex

Organism: Homo sapiens
Source: CORUM
Purification: coimmunoprecipitation
Reference: PMID 22203679

Subunits (2):
- HNRNPD (heterogeneous nuclear ribonucleoprotein D): Heterogeneous nuclear ribonucleoprotein D0
- ZFP36L2 (ZFP36 like 2 zinc finger CCCH-type): mRNA decay activator protein ZFP36L2

Synonyms: AUF1(isoform p45)-ZFP36L2 complex
